One subsystem of iCstr1116FB23 (BioModels MODEL2304270004), a genome-scale metabolic model of Corynebacterium striatum: 20 reactions and 27 genes.

- 2 Acetyl-CoA <=> Acetoacetyl-CoA + CoA in the default. Acetyl-CoA C-acetyltransferase (EC 2.3.1.9), encoded by I6I73_08325 or I6I73_03375 or I6I73_04590.
- Acetoacetyl-CoA + H+ + NADH <=> (S)-3-Hydroxybutanoyl-CoA + NAD+ in the default. 3-hydroxyacyl-CoA dehydrogenase (acetoacetyl-CoA) (EC 1.1.1.35), encoded by I6I73_08315 or I6I73_03340.
- (S)-3-Hydroxybutanoyl-CoA <=> Crotonoyl-CoA + H2O in the default. 3-hydroxyacyl-CoA dehydratase (3-hydroxybutanoyl-CoA) (EC 4.2.1.150, 4.2.1.17, 4.2.1.55), encoded by I6I73_08330 or I6I73_03365.
- (S)-3-Hydroxybutanoyl-CoA + NAD+ => Acetoacetyl-CoA + H+ + NADH in the default. 3-hydroxyacyl-CoA dehydrogenase (acetoacetyl-CoA) (EC 1.1.1.35), encoded by I6I73_08315 or I6I73_03340.
- Acetyl-CoA + ATP + Bicarbonate => ADP + H+ + Malonyl CoA + Phosphate in the default. Acetyl-CoA carboxylase (EC 6.4.1.2), encoded by I6I73_04550 or I6I73_04805.
- Acetate + ATP <=> Acetyl phosphate + ADP in the default. Acetate kinase (EC 2.7.2.1, 2.7.2.15), encoded by I6I73_09255.
- Acetyl-CoA + Phosphate <=> Acetyl phosphate + CoA in the default. Phosphotransacetylase (EC 2.3.1.8), encoded by I6I73_09250.
- ATP + Formate + 5,6,7,8-Tetrahydrofolate => 10-Formyltetrahydrofolate + ADP + Phosphate in the default. Formate-tetrahydrofolate ligase (EC 6.3.4.3), encoded by I6I73_01405.
- H2O + 5,10-Methenyltetrahydrofolate <=> 10-Formyltetrahydrofolate + H+ in the default. Methenyltetrahydrofolate cyclohydrolase (EC 1.5.1.15, 3.5.4.9), encoded by I6I73_01405 or I6I73_05095.
- Fumarate + H2O <=> L-Malate in the default. Fumarase (EC 4.2.1.2), encoded by I6I73_03025.
- L-Malate + NAD+ <=> H+ + NADH + Oxaloacetate in the default. Malate dehydrogenase (EC 1.1.1.299, 1.1.1.37), encoded by I6I73_08205 or I6I73_10645.
- Isocitrate + NADP+ <=> 2-Oxoglutarate + CO2 + NADPH in the default. Isocitrate dehydrogenase (NADP) (EC 1.1.1.42), encoded by I6I73_04995 or I6I73_04970.
- 5,10-Methylenetetrahydrofolate + NADP+ <=> 5,10-Methenyltetrahydrofolate + NADPH in the default. Methylenetetrahydrofolate dehydrogenase (NADP) (EC 1.5.1.5), encoded by I6I73_05095.
- H+ + 5,10-Methylenetetrahydrofolate + NADH => 5-Methyltetrahydrofolate + NAD+ in the default. 5,10-methylenetetrahydrofolate reductase (NADH) (EC 1.5.1.20), encoded by I6I73_07725.
- ATP + Bicarbonate + Pyruvate => ADP + H+ + Oxaloacetate + Phosphate in the default. Pyruvate carboxylase (EC 6.4.1.1), encoded by I6I73_04815.
- NADP+ + Propanoyl-CoA <=> H+ + NADPH + Propenoyl-CoA in the default. Propanoyl-CoA:NADP+ 2-oxidoreductase (EC 1.3.1.-, 1.3.1.84), encoded by I6I73_08385.
- CO2 + H2O + Phosphoenolpyruvate => H+ + Oxaloacetate + Phosphate in the default. Phosphoenolpyruvate carboxylase (EC 4.1.1.31), encoded by I6I73_05020.
- ATP + Bicarbonate + Propanoyl-CoA => ADP + H+ + (S)-Methylmalonyl-CoA + Phosphate in the default. Propionyl-CoA carboxylase (EC 6.4.1.3), encoded by I6I73_04760 and I6I73_04805.
- ATP + CoA + Succinate <=> ADP + Phosphate + Succinyl-CoA in the default. Succinyl-CoA synthetase (ADP-forming) (EC 6.2.1.5), encoded by I6I73_09850 or (I6I73_07785 and I6I73_07790).
- H+ + NADPH + Succinyl-CoA <=> CoA + NADP+ + Succinic semialdehyde in the default. Succinyl-coA reductase (NADPH) (EC 1.2.1.76), encoded by I6I73_08075.

Subsystem: Carbon fixation pathways in prokaryotes